Regulon: MalR4 regulon
Organism: Bifidobacterium longum NCC2705
Source: RegPrecise 3
Regulator type: Transcription factor
Regulation mode: repressor
Size: 2 genes in 2 operons
Method: comparative genomics reconstruction; positions are relative to the first gene's start codon
Biological process: Maltose utilization; Maltodextrin utilization
Effector: Maltose
Regulator family: LacI
Regulator locus tag: BL0525
Regulog: MalR4 - Bifidobacteriaceae

Regulated operons:
- malR4. Sites: ATGCAAACCGTTACAT at -182 (score 5.5); TTGCAACCTGTTACAT at -166 (score 5). Genes: malR4 (BL0525): Transcriptional regulator of maltose/maltodextrin utilization, LacI family.
- malG3. Sites: ATGTAACAGGTTGCAA at -119 (score 5); ATGTAACGGTTTGCAT at -103 (score 5.5). Genes: malG3 (BL0524): Maltose/maltodextrin ABC transporter, permease protein 2.
